ethyl-p-hydroxybenzoate
Danio rerio, Comparative Toxicogenomics Database, MeSH C012313

Effects on cell and tissue processes:
- ethyl-p-hydroxybenzoate affects larval locomotory behavior, in Nervous System (PMID 33826164)
- ethyl-p-hydroxybenzoate affects thigmotaxis, in Nervous System (PMID 33826164)
